Possible Homo sapiens genes, matched automatically to the figure's text: PIK3CA, PIK3CB, PIK3CD, PIK3CG, PIK3R3, PIK3R4, PIK3R5, PIK3R6, PIK3R1, PIK3R2, AKT1, AKT2, AKT3, GDF15, SMAD1, SMAD4, SMAD5, SMAD6, SMAD7, SMAD9, SMAD2, SMAD3, MAPK1, MAPK3, MAPK11, MAPK12, MAPK13, MAPK14, MAPK8, MAPK9, MAPK10

Caption: Common downstream pathways of GDF15 in cancer. The schematic representation illustrates the key molecular pathways activated by GDF15 and their role across various cancers
Paper: Mapping growth differentiation factor-15 (GDF15)-mediated signaling pathways in cancer: insights into its role across different cancer types. Akhila Balakrishna Rai, et al. Discov Oncol. 2025 Dec;16(NA). PMC11933546, F3
Pathway figure: Common downstream pathways of GDF15 in cancer
